Curated chemical-gene interactions, Comparative Toxicogenomics Database
Organism: Mus musculus

Interactions in context:
- [TP53 gene polymorphism results in increased susceptibility to [Smoke results in increased abundance of the compound]] which results in increased expression of MUC5AC mRNA (PMID 35072516)

Compound: Oxalates (MeSH D010070)
